# protein HokB
KEGG ortholog K18921
Symbol: hokB

Genes in model organisms:
  Escherichia coli K-12 MG1655: hokB
